MNXR149181: p-cymene,ferredoxin:oxygen oxidoreductase (methyl-hydroxylating)

Reaction: 2 a reduced ferredoxin [iron-sulfur] cluster (MNXM169) + 2 H(+) (MNXM1) + O2 (MNXM735438) + p-cymene (MNXM8981) = 2 an oxidized ferredoxin [iron-sulfur] cluster (MNXM178) + 4-isopropylbenzyl alcohol (MNXM5878) + H2O (WATER)
Mass and charge balanced.
Compounds:
- a reduced ferredoxin [iron-sulfur] cluster (MNXM169; metacycM:Reduced-ferredoxins), Fe2S2*8, charge 1, SMILES [*][*][Fe+2]1([*][*])[S-2][Fe+3]([*][*])([*][*])[S-2]1
- H(+) (MNXM1; mnx:PROTON), H, charge 1, SMILES [H+]
- O2 (MNXM735438; chebi:15379), O2, charge 0, SMILES O=O
- p-cymene (MNXM8981; chebi:28768), C10H14, charge 0, SMILES CC1=CC=C(C(C)C)C=C1
- an oxidized ferredoxin [iron-sulfur] cluster (MNXM178; metacycM:Oxidized-ferredoxins), Fe2S2*8, charge 2, SMILES [*][*][Fe+3]1([*][*])[S-2][Fe+3]([*][*])([*][*])[S-2]1
- 4-isopropylbenzyl alcohol (MNXM5878; chebi:27628), C10H14O, charge 0, SMILES CC(C)C1=CC=C(CO)C=C1
- H2O (WATER; mnx:WATER), H2O, charge 0, SMILES [H]O[H]
EC numbers: 1.14.15.25 (p-cymene methyl-monooxygenase)

The same reaction in each source database:
- KEGG R05266 (p-cymene,ferredoxin:oxygen oxidoreductase (methyl-hydroxylating)): p-Cymene + Oxygen + 2 Reduced ferredoxin + 2 H+ <=> p-Cumic alcohol + 2 Oxidized ferredoxin + H2O
- MetaCyc RXN-661 (p-cymene methyl hydroxylase): p-cymene + 2 a reduced ferredoxin [iron-sulfur] cluster + dioxygen + 2 H+ => 4-isopropylbenzyl alcohol + 2 an oxidized ferredoxin [iron-sulfur] cluster + H2O
